MNXR117610: RXN-12529.c

Reaction: gamma-Glu-Cys-gamma-Glu-Cys-beta-Ala + glycine = gamma-L-glutamyl-L-cysteinyl-beta-alanine + glutathione
Mass and charge balanced.
EC numbers: 2.3.2; 2.3.2.-

The same reaction in each source database:
- MetaCyc RXN-12529: glutathione + homoglutathione => gamma-Glu-Cys-gamma-Glu-Cys-beta-Ala + glycine
- ModelSEED rxn22971 (RXN-12529.c): GSH + gamma-L-Glutamyl-L-cysteinyl-beta-alanine = Glycine + gamma-Glu-Cys-gamma-Glu-Cys-beta-Ala
